Pathway figure: Mast Cells in the Pathogenesis of Pruritus in Mastocytosis
Paper: Role of Mast Cells in the Pathogenesis of Pruritus in Mastocytosis. Dominika KWIATKOWSKA, et al. Acta Derm Venereol. 2021;101(10):350. PMC9425624, F2
Automatic matches of the figure's words to Homo sapiens gene names (unchecked): ITCH, NGF, MRGPRX2, CALCRL, RAMP1
Automatic matches of the figure's words to Mus musculus gene names (unchecked): Itch, Par2, Il31, Ngf, Mrgprx2, Calcrl, Ramp1

Caption: Proposed model of the functional interaction between mast cells and the synapse of the sensory nerve in the skin. Immunoglobulin E (IgE) bounds antigens (different allergens) and triggers the IgE receptor FcεRI signalling pathway, which results in mast cell degranulation. Mast cells release various mediators, such as chymase, tryptase, serotonin, histamine, and interleukins (including interleukin (IL)-31). Transmitters released from mast cells interact with their specific receptors (protease-activated receptor (PAR-2), serotonin receptor 5HTR, histamine receptor (HR), interleukin 31 receptor (IL-31R)) on nerve terminals, which leads to direct activation of pruriceptors. Stimulation of PAR-2 receptors leads to coactivation of transient receptor potential channels (TRP channels). In turn, activated nerve fibres release several mediators, including neuropeptides, such as calcitonin gene-related peptide (CGRP), substance P, nerve growth factor (NGF) and neurokinin 1, which elicit feedback activation of the mast cell through respective receptors (Masrelated G protein-coupled receptor-X2 (MGPRX2), neurokinin 1 receptor (NK-1R), tropomyosin receptor kinase A (TrkA)). CALCRL/RAMP1: calcitonin receptor-like receptor/receptor activity-modifying protein 1; DRG: dorsal root ganglion.
